Organisms with evidence: Arabidopsis thaliana col
Source: MetaCyc

Reaction steps:
1. 3 (E)-4-coumaroyl-CoA + spermidine => tricoumaroyl spermidine + 3 coenzyme A + 3 H+ (EC 2.3.1.M34)
   enzyme: spermidine:4-coumaroyl-CoA N-acyltransferase [Arabidopsis thaliana], encoded by SHT (At2g19070)
2. tricoumaroyl spermidine + 3 reduced [NADPH-hemoprotein reductase] + 3 oxygen => tricaffeoyl spermidine + 3 oxidized [NADPH-hemoprotein reductase] + 3 H2O (EC 1.14.14.-)
   enzyme: tricoumaroyl spermidine hydroxylase [Arabidopsis thaliana], encoded by At1G74540 (At1g74540)
3. 3 (E)-caffeoyl-CoA + spermidine => 3 coenzyme A + tricaffeoyl spermidine + 3 H+ (EC 2.3.1.M34)
   enzyme: spermidine:caffeoyl-CoA N-acyltransferase [Arabidopsis thaliana], encoded by SHT (At2g19070)
4. 3 S-adenosyl-L-methionine + tricaffeoyl spermidine => 3 H+ + triferuloyl spermidine + 3 S-adenosyl-L-homocysteine (EC 2.1.1.-)
   enzyme: tricaffeoyl spermidine O-methyltransferase [Arabidopsis thaliana], encoded by TSM1 (At1g67990)
   follows step 2
5. 3 feruloyl-CoA + spermidine => 3 coenzyme A + triferuloyl spermidine + 3 H+ (EC 2.3.1.M34)
   enzyme: spermidine:feruloyl-CoA N-acyltransferase [Arabidopsis thaliana], encoded by SHT (At2g19070)
6. triferuloyl spermidine + 3 oxygen + 3 reduced [NADPH-hemoprotein reductase] => trihydroxyferuloyl spermidine + 3 H2O + 3 oxidized [NADPH-hemoprotein reductase] (EC 1.14.14.-)
   enzyme: triferuloyl spermidine hydroxylase [Arabidopsis thaliana], encoded by At1G74540 (At1g74540)
   follows step 4
7. S-adenosyl-L-methionine + trihydroxyferuloyl spermidine => H+ + dihydroxyferuloyl-sinapoyl spermidine + S-adenosyl-L-homocysteine (EC 2.1.1.-)
   enzyme: trihydroxyferuloyl spermidine O-methyltransferase [Arabidopsis thaliana], encoded by TSM1 (At1g67990)

Genes (3): SHT, At1G74540, TSM1

This is the pathway spermidine hydroxycinnamic acid conjugates biosynthesis

Identifier: PWY-6442
Synonyms: spermidine phenylpropanoid conjugates biosynthesis; polyamine conjugates biosynthesis
Pathway class: Nitrogen-Containing Secondary Compound Biosynthesis
Expected taxonomic range: Viridiplantae
References: PMID 19762055, 19077165

Summary:
Polyamine hydroxycinnamic acid conjugates (polyamine phenylpropanoid conjugates) belong to the larger group of hydroxycinnamic acid amides. Polyamine conjugates have been identified in flowers of many plant species. Their exact role has not been proved. They may offer pollen grains protection against environmental stresses such as UV irradiation as well as pathogen attack. The accumulation of polyamine conjugates in pollen has also been associated with fertility. Dihydroxyferuloyl-sinapoyl spermidine is the predominant polyamine conjugate found in Arabidopsis flowers buds [PMID 19077165]. The biosynthetic pathway leading to this spermidine conjugate has only been proposed recently. Biochemical and genetic data demonstrated the involvement of a spermidine hydroxycinnamoyl transferase (SHT), an O-methyltransferase (TSM1), and a cytochrome P450 monooxygenase (CYP98A8). Similar gene expression profiles were found for SHT, TSM1 and CYP98A8.
